TEKT5: innate immunity interactions
Curated in InnateDB. Organism: Homo sapiens.

- Ipo13 interacts with TEKT5 (physical association). two hybrid, PMID 27993670